Protein: DCLRE1C (DNA cross-link repair 1C)
Species: Homo sapiens
Database: PhosphoSitePlus regulatory sites
Protein type: DNA repair, damage; Deoxyribonuclease; EC 3.1.-.-
UniProt: Q96SD1

Modified sites with a known effect (6):
- S516 phosphorylation: SSTVAGGsQSPKLFS | function: molecular association, regulation; ubiquitination; intracellular localization | process: cell cycle regulation | protein binding: FBXW7 (induced); NBS1 (induced); MRE11A (induced) | note: facilitates recovery from the replication checkpoint in response to DNA damage; Artermis regulates Cdk1-cyclin B during IR-induced G2/M arrest and Cdk1-cyclin B nuclear import.;  interaction with FBXW7 stimulates ubiquitination and degradation of cyclin E | PMID 15723659; 16600297; 17242184; 19423708
- S645 phosphorylation: NLSTNADsQSSSDFE | function: molecular association, regulation; ubiquitination; intracellular localization | process: cell cycle regulation; DNA repair, induced | protein binding: FBXW7 (induced); PAXIP1 (induced) | note: facilitates recovery from the replication checkpoint in response to DNA damage; Artermis regulates Cdk1-cyclin B during IR-induced G2/M arrest and Cdk1-cyclin B nuclear import.; Artemis prevents end resection and promotes non-homologous end joining;  interaction with FBXW7 stimulates ubiquitination and degradation of cyclin E | PMID 16600297; 17242184; 19423708; 25512557
- S647 phosphorylation: STNADSQsSSDFEVP | function: molecular association, regulation; intracellular localization | process: DNA repair, induced | protein binding: PAXIP1 (induced) | note: Artemis prevents end resection and promotes non-homologous end joining | PMID 25512557
- S648 phosphorylation: TNADSQSsSDFEVPS | function: molecular association, regulation; intracellular localization | process: DNA repair, induced | protein binding: PAXIP1 (induced) | note: Artemis prevents end resection and promotes non-homologous end joining | PMID 25512557
- S649 phosphorylation: NADSQSSsDFEVPST | function: molecular association, regulation; intracellular localization | process: DNA repair, induced | protein binding: PAXIP1 (induced) | note: Artemis prevents end resection and promotes non-homologous end joining | PMID 25512557
- T656 phosphorylation: SDFEVPStPEAELPK | function: molecular association, regulation; intracellular localization | process: DNA repair, induced | protein binding: PAXIP1 (induced) | note: Artemis prevents end resection and promotes non-homologous end joining | PMID 25512557
